# PEX3-PEX19 complex

Organism: Homo sapiens
Source: CORUM
Cell line: immortalized WT human skin fibroblast cell line (GM5756-TI); PEX19-deficient cell line (PBD39)
Purification: fluorescence microscopy
Reference: PMID 15007061

PEX19 is a chaperone and import receptor for newly synthesized, class I peroxisomal membrane proteins (PMPs). PEX19 binds these PMPs in the cytoplasm and delivers them to the peroxisome for subsequent insertion into the peroxisome membrane. PEX3 is required for PEX19 to dock at peroxisomes, interacts specifically with the docking domain of PEX19, and is required for recruitment of the PEX19 docking domain to peroxisomes. PEX3 is also sufficient to dock PEX19 at heterologous organelles and binds PEX19 via a conserved motif that is essential for this docking activity and for PEX3 function in general. PEX3 and PEX19 interact primarily at the surface of the peroxisome membrane.

Subunits (2):
- PEX19 (peroxisomal biogenesis factor 19): Peroxisomal biogenesis factor 19
- PEX3 (peroxisomal biogenesis factor 3): Peroxisomal biogenesis factor 3

Functions: cytoplasm; peroxisomal membrane; peroxisome membrane class-1 targeting sequence binding
